GLIS2 (GLIS family zinc finger 2)
Homo sapiens, CollecTRI2

Regulator class: DNA-binding transcription factor
Content: signed links from curated resources and from text mining of abstracts (ExTRI2); counts in brackets are statements of an increase or a decrease

Activated targets (6):
- INS (insulin): ExTRI2 (3 up, 0 down); PMID 21127075, 26083374
- GABRE (gamma-aminobutyric acid type A receptor subunit epsilon): ExTRI2; PMID 31719049
- NCAM1 (neural cell adhesion molecule 1): ExTRI2; PMID 31719049
- CASP3 (caspase 3): ExTRI2; PMID 25370802
- BAX (BCL2 associated X, apoptosis regulator): ExTRI2; PMID 25370802
- TACSTD2 (tumor associated calcium signal transducer 2): ExTRI2; PMID 22562244

Repressed targets (6):
- CCND1 (cyclin D1): ExTRI2; PMID 17289029
- SNAI1 (snail family transcriptional repressor 1): ExTRI2; PMID 21816948
- BBC3 (BCL2 binding component 3): ExTRI2; PMID 32483180
- BCL2 (BCL2 apoptosis regulator): ExTRI2; PMID 25370802
- CHEK1 (checkpoint kinase 1): ExTRI2; PMID 27181777
- WNT4 (Wnt family member 4): ExTRI2; PMID 21816948

Targets with no sign in the literature, given a positive sign by the database's default rules (15):
- CEBPA (CCAAT enhancer binding protein alpha): ExTRI2; PMID 31662298
- CEBPB (CCAAT enhancer binding protein beta): ExTRI2; PMID 36158200
- DNMT1 (DNA methyltransferase 1): ExTRI2; PMID 28109323
- DNMT3B (DNA methyltransferase 3 beta): ExTRI2; PMID 28109323
- ERG (ETS transcription factor ERG): ExTRI2; PMID 31662298
- FOLR1 (folate receptor alpha): ExTRI2; PMID 36136600
- GATA1 (GATA binding protein 1): ExTRI2; PMID 31662298
- HHEX (hematopoietically expressed homeobox): ExTRI2; PMID 29581848
- HLX (H2.0 like homeobox): ExTRI2; PMID 29581848
- MSX1 (msh homeobox 1): ExTRI2; PMID 29581848
- NKX3-1 (NK3 homeobox 1): ExTRI2; PMID 29746601, 29581848
- NKX6-3 (NK6 homeobox 3): ExTRI2; PMID 29581848
- RHEBL1 (RHEB like 1): ExTRI2; PMID 24127550
- SPI1 (Spi-1 proto-oncogene): ExTRI2; PMID 36158200, 31662298
- TLX1 (T cell leukemia homeobox 1): ExTRI2; PMID 29746601
